Peripheral Blood Mononuclear Cell Gene Expression in Chronic Obstructive Pulmonary Disease
Peripheral Blood Mononuclear Cell Gene Expression in Chronic Obstructive Pulmonary Disease. Timothy M. Bahr, et al. Am J Respir Cell Mol Biol. 2013 Aug;49(2):316-323. PMC3824029, F1

Role of nuclear factor of activated T-cells (NFAT) in the regulation of the immune response pathway. Genes that are in color are those found to be statistically significant in the analysis of forced expiratory volume in 1 second/forced expiratory volume. Red represents a positive slope with the phenotype, and green represents a negative slope with the phenotype. Each node may represent related molecules, and double lines indicate a family of molecules. *Genes identified more than once in transcripts correlated to phenotype.

Possible Homo sapiens genes, matched automatically to the figure's text: CD86, CD80, BCR, CD28, LAT, CD4, SYK, LYN, ITK, GRB2, BTK, GATA4, ATF2
